Organism: Escherichia coli (strain K12 / DH10B)

Sub-pathway: CMP-3-deoxy-D-manno-octulosonate from 3-deoxy-D-manno-octulosonate and CTP
Step 1 of 1: 3-deoxy-manno-octulosonate cytidylyltransferase, gene kdsB (ECDH10B_0988), UniProt B1X8M2, EC 2.7.7.38
  3-deoxy-alpha-D-manno-oct-2-ulosonate + CTP = CMP-3-deoxy-beta-D-manno-octulosonate + diphosphate [RHEA:23448]
  Location: Cytoplasm
  Function: Activates KDO (a required 8-carbon sugar) for incorporation into bacterial lipopolysaccharide in Gram-negative bacteria.
  Evidence for the pathway: by sequence model

Pathway: CMP-3-deoxy-D-manno-octulosonate biosynthesis (nucleotide-sugar biosynthesis) in Escherichia coli (strain K12 / DH10B).
